# fepA-entD

Organism: Escherichia coli K-12 MG1655
Source: RegulonDB 14.5
Location: 609459-612494, reverse strand
Promoter sequences: the transcription start is the capital letter

Genes in order:
1. fepA (b0584): ferric enterobactin outer membrane transporter
2. entD (b0583): phosphopantetheinyl transferase EntD

Transcription units:
- fepA, entD; repressed by [2Fe-2S] cluster. Weak evidence, PMID 37026477.
- fepA, entD, from promoter fepAp (sigma70), start -173 from fepA, sequence ccatgtttactgtgcaatttttcattgattgcagaaatatattgataatattattgataaCtatttgcatttgcaatagcg; activated by CRP-cyclic-AMP; repressed by [2Fe-2S] cluster. Unrated evidence, PMID 8021177, 31586033, 32576675.
